Cyld (MGI:MGI:1921506)
Organism: Mus musculus
Type: Gene Ontology causal activity model

Annotated activities:
- Cyld has K48-linked deubiquitinase activity [direct assay: PMID 16501569]
- Cyld has K63-linked deubiquitinase activity [direct assay: PMID 16501569]
- Cyld acts causally upstream of or within homeostasis of number of cells [mutant phenotype: PMID 16501569]
- Cyld acts causally upstream of or within positive regulation of protein localization [direct assay: PMID 16501569]
- Cyld acts causally upstream of or within ripoptosome assembly involved in necroptotic process (occurs in fibroblast) [mutant phenotype: PMID 22037414]
- Cyld acts causally upstream of or within regulation of T cell receptor signaling pathway [sequence orthology: PMID 26811477]
- Cyld acts causally upstream of or within regulation of protein binding [direct assay: PMID 16501569]
- Cyld acts causally upstream of or within regulation of B cell differentiation [mutant phenotype: PMID 16501569]
- Cyld acts causally upstream of or within positive regulation of T cell receptor signaling pathway [mutant phenotype: PMID 16501569]
- Q3TJI3 acts causally upstream of or within negative regulation of T cell differentiation (occurs in thymus) [direct assay: PMID 23066153]
- Cyld acts causally upstream of or within positive regulation of T cell differentiation [mutant phenotype: PMID 16501569]
- Cyld acts causally upstream of or within necroptotic process (occurs in fibroblast) [genetic interaction: PMID 22037414]
- Cyld acts causally upstream of or within CD4-positive or CD8-positive, alpha-beta T cell lineage commitment [mutant phenotype: PMID 16501569]
- Cyld acts causally upstream of or within necroptotic process [genetic interaction: PMID 21052097]
- Cyld acts causally upstream of or within protein deubiquitination (occurs in fibroblast) [mutant phenotype: PMID 22037414]
- Cyld has protein binding; input Lck [physical interaction: PMID 16501569]